Module M113: chemotaxis
Bacillus subtilis subsp. subtilis str. 168, Abasy Atlas

Enriched processes: chemotaxis (GO:0006935, q = 4.2e-13); protein secretion (GO:0009306, q = 1.2e-04); bacterial-type flagellum assembly (GO:0044780, q = 4.9e-08); bacterial-type flagellum organization (GO:0044781, q = 3.1e-11); bacterial-type flagellum-dependent cell motility (GO:0071973, q = 1.4e-15)
Method: natural decomposition of the regulatory network into locally independent modules

Genes:
- cheA: chemotaxis protein CheA
- cheB: chemotaxis response regulator protein-glutamate methylesterase
- cheC: Chey-P phosphatase CheC
- cheD: chemoreceptor glutamine deamidase CheD
- cheW: chemotaxis protein CheW
- cheY: chemotaxis protein CheY
- flgB: flagellar basal body rod protein FlgB
- flgC: flagellar basal-body rod protein FlgC
- flgG: flagellar basal-body rod protein FlgG
- flhA: flagellar biosynthesis protein FlhA
- flhB: flagellar biosynthetic protein FlhB
- flhF: flagellar biosynthesis protein FlhF
- fliE: flagellar hook-basal body complex protein FliE
- fliF: flagellar M-ring protein
- fliG: flagellar motor switch protein FliG
- fliH: flagellar assembly protein FliH
- fliI: flagellum-specific ATP synthase
- fliJ: flagellar FliJ protein
- fliK: flagellar hook-length control protein
- fliL: flagellar protein FliL
- fliM: flagellar motor switch protein FliM
- fliP: flagellar biosynthetic protein FliP
- fliQ: flagellar biosynthetic protein FliQ
- fliR: flagellar biosynthetic protein FliR
- fliY: flagellar motor switch phosphatase FliY
- fliZ: flagellar biosynthetic protein FliZ
- swrAA
- swrB
- ylxF: FlaA locus 22.9 kDa protein
- ylxG
- ylxH: flagellum site-determining protein YlxH
- ylzI: hypothetical protein
